CNOT1 (CCR4-NOT transcription complex subunit 1)
Homo sapiens, CollecTRI2

Regulator class: candidate transcription cofactor
Content: signed links from curated resources and from text mining of abstracts (ExTRI2); counts in brackets are statements of an increase or a decrease

Activated targets (8):
- RACK1 (receptor for activated C kinase 1): ExTRI2; PMID 37820724
- CNOT8 (CCR4-NOT transcription complex subunit 8): ExTRI2; PMID 27037025
- DNAH8 (dynein axonemal heavy chain 8): ExTRI2 (2 up, 0 down); PMID 24768538, 30648970
- CNOT6L (CCR4-NOT transcription complex subunit 6 like): ExTRI2; PMID 27037025
- CNOT6 (CCR4-NOT transcription complex subunit 6): ExTRI2; PMID 27037025
- CHAF1A (chromatin assembly factor 1 subunit A): ExTRI2; PMID 11696541
- CNOT7 (CCR4-NOT transcription complex subunit 7): ExTRI2; PMID 27037025
- CCR4 (C-C motif chemokine receptor 4): ExTRI2; PMID 21976065

Repressed targets (13):
- CXCL8 (C-X-C motif chemokine ligand 8): ExTRI2 (0 up, 4 down); PMID 29956766
- SNCA (synuclein alpha): ExTRI2; PMID 37989221
- PGR (progesterone receptor): ExTRI2; PMID 29217458
- MIR200A (microRNA 200a): ExTRI2; PMID 29217458
- EOMES (eomesodermin): ExTRI2; PMID 27037025
- HULC (hepatocellular carcinoma up-regulated long non-coding RNA): ExTRI2; PMID 23728852
- PER2 (period circadian regulator 2): ExTRI2 (0 up, 2 down); PMID 35510877
- DDIT3 (DNA damage inducible transcript 3): ExTRI2; PMID 21976065
- TBP (TATA-box binding protein): ExTRI2 (0 up, 2 down); PMID 37508532
- UCA1 (urothelial cancer associated 1): ExTRI2; PMID 29669595
- CASP4 (caspase 4): ExTRI2; PMID 21976065
- ICAM1 (intercellular adhesion molecule 1): ExTRI2 (0 up, 4 down); PMID 29956766
- CDKN1A (cyclin dependent kinase inhibitor 1A): ExTRI2; PMID 27037025

Targets with no sign in the literature, given a negative sign by the database's default rules (2):
- GATD3 (glutamine amidotransferase class 1 domain containing 3): ExTRI2; PMID 8753807
- ZFP36 (ZFP36 zinc finger CCCH-type): ExTRI2; PMID 31036567
